Text mining of the figure suggests these Homo sapiens genes: TMEM176B, CTNNB1, CCND1

Caption: Schematic model illustrating the mechanism of TMEM176B inhibiting OC progression. In ovarian cancer, TMEM176B suppresses EMT by modulating the activation of the Wnt/β-catenin signaling pathway, thus significantly blocking OC progression
Paper: TMEM176B inhibits ovarian cancer progression by regulating EMT via the Wnt/β-catenin signaling pathway. Lili Yan, et al. J Transl Med. 2025;23(NA). PMC11921618, F9
Pathway figure: Schematic model illustrating the mechanism of TMEM176B inhibiting OC progression
